Caption: Upon β-AR stimulation, the Gsα subunit-bound AC produces cAMP which activates target molecules, PKA and Epac. PKA regulates Ca2+ homeostasis through SR and LTCC, increases contractility. Under conditions of excessive sympathetic stimulation, PKA-induced Ca2+ leads to hypertrophy. On the other hand, activated PKA inhibits Raf, which results in the activation of the MEK/ERK signaling, and thus suppression of apoptosis. In contrast, Epac, the other target protein of cAMP than PKA, induces myocyte apoptosis via the P38MAPK pathway. Upon activation of β2-AR, the Giβγ subunits are released and activate the PI3K/Akt pathway. Activated Akt inhibits apoptosis, and accelerates hypertrophy
Paper: Modulation of β-Adrenergic Receptor Signaling in Heart Failure and Longevity: Targeting Adenylyl Cyclase Type 5. David Ho, et al. Heart Fail Rev. ;15(5):495-512. PMC3655553, F1
Pathway figure: Beta-Adrenergic Receptor Signaling in Heart Failure and Longevity: Targeting Adenylyl Cyclase Type 5
